Curated chemical-gene interactions, Comparative Toxicogenomics Database
Organism: Rhipicephalus microplus

The compound results in increased activity of protein:
- RDL (PMID 24365472)

Compound: gamma-Aminobutyric Acid (MeSH D005680)
